MNXR186300: reaction in the MetaNetX namespace

Reaction: LSM-6641 (MNXM1364190) + Flavin (MNXM729101) + H2O (WATER) = gibberellin A7 (MNXM1364249) + Reduced flavin (MNXM728242) + O2 (MNXM735438)
Not balanced or not checked.
Compounds:
- LSM-6641 (MNXM1364190; chebi:95296), C19H22O6, charge 0, SMILES C=C1C[C@]23C[C@@]1(O)CC[C@H]2[C@@]12C=C[C@H](O)[C@](C)(C(=O)O1)[C@H]2[C@@H]3C(=O)O
- Flavin (MNXM729101; seedM:cpd11630), C12H9N4O2*, charge 0, SMILES [*]N1C2=CC(C)=C(C)C=C2N=C2C(=O)NC(=O)N=C21
- H2O (WATER; mnx:WATER), H2O, charge 0, SMILES [H]O[H]
- gibberellin A7 (MNXM1364249; chebi:32903), C19H22O5, charge 0, SMILES C=C1C[C@]23C[C@H]1CC[C@H]2[C@@]12C=C[C@H](O)[C@](C)(C(=O)O1)[C@H]2[C@@H]3C(=O)O
- Reduced flavin (MNXM728242; seedM:cpd21035), C12H11N4O2*, charge 0, SMILES [*]N1C2=CC(C)=C(C)C=C2NC2C(=O)NC(=O)N=C21
- O2 (MNXM735438; chebi:15379), O2, charge 0, SMILES O=O

The same reaction in each source database:
- ModelSEED rxn45435: O2 + Gibberellin A7 + Reduced flavin = H2O + H+ + Gibberellin + Flavin
